MYO_signaling_pathway

Organism: multiple species (generic pathway)
Source: PANTHER Pathway P06215

Steps (the source gives no order; links and order are inferred where one step's product is used by another):

Step 1: State transition
Equation: WIT → 2 WIT
Compartment: endoplasmic reticulum
Where:
  WIT: family of Drosophila melanogaster wit
  WIT (as a complex) = complex of WIT
Next: step 2

Step 2: Transport
Equation: 2 WIT [endoplasmic reticulum] → 2 WIT [cytosol]
Next: step 5

Step 3: Transport
Equation: proMyoglianin [Golgi apparatus] → proMyoglianin
Where:
  proMyoglianin = complex of 2 myoglianin, 2 ?
  myoglianin (as a complex) = complex of myoglianin
  myoglianin: family of Drosophila melanogaster myo
  ? (as a complex) = complex of ?
Next: step 4

Step 4: Dissociation
Equation: proMyoglianin → 2 ? + 2 myoglianin
Next: step 5

Step 5: Heterodimer association
Equation: 2 myoglianin + 2 WIT [cytosol] → WIT/myoglianin [cytosol]
Where:
  WIT/myoglianin = complex of 2 myoglianin, 2 WIT
Next: step 8

Step 6: State transition
Equation: BABO → 2 BABO
Compartment: endoplasmic reticulum
Where:
  BABO: family of Drosophila melanogaster babo
  BABO (as a complex) = complex of BABO
Next: step 7

Step 7: Transport
Equation: 2 BABO [endoplasmic reticulum] → 2 BABO [cytosol]
Next: step 8

Step 8: Heterodimer association
Equation: 2 BABO + WIT/myoglianin → WIT/myoglianin BABO
Compartment: cytosol
Where:
  WIT/myoglianin BABO = complex of 2 myoglianin, 2 BABO, 2 WIT
Next: step 9

Step 9: State transition
Equation: WIT/myoglianin BABO + 10 ATP → 10 ADP + WIT/myoglianin phosphoBABO
Compartment: cytosol
Catalyst: WIT
Where:
  WIT/myoglianin phosphoBABO = complex of 2 myoglianin, 2 BABO, 2 WIT
Next: step 10

Step 10: Heterodimer association
Equation: WIT/myoglianin phosphoBABO + SARA/SMOX → WIT/myoglianin phosphoBABO SARA/SMOX
Compartment: cytosol
Where:
  SARA/SMOX = complex of SMOX, SARA
  SMOX: family of Drosophila melanogaster Smox
  SARA: family of Drosophila melanogaster Sara
  WIT/myoglianin phosphoBABO SARA/SMOX = complex of 2 BABO, SMOX, 2 myoglianin, 2 WIT, SARA
Next: step 11

Step 11: Transport
Equation: WIT/myoglianin phosphoBABO SARA/SMOX [cytosol] → WIT/myoglianin phosphoBABO SARA/SMOX [early endosome]
Next: step 12

Step 12: State transition
Equation: WIT/myoglianin phosphoBABO SARA/SMOX [early endosome] + 2 ATP [cytosol] → 2 ADP [cytosol] + WIT/myoglianin phosphoBABO SARA/ phosphoSMOX [early endosome]
Catalyst: BABO [early endosome]
Where:
  WIT/myoglianin phosphoBABO SARA/ phosphoSMOX = complex of 2 myoglianin, SARA, 2 WIT, 2 BABO, SMOX
Next: step 13

Step 13: Dissociation
Equation: WIT/myoglianin phosphoBABO SARA/ phosphoSMOX [early endosome] → SMOX [early endosome] + WIT/myoglianin phosphoBABO [early endosome] + SMOX [cytosol]
Next: step 22, step 14

Step 14: State transition
Equation: SMOX → 3 SMOX
Compartment: cytosol
Where:
  SMOX (as a complex) = complex of SMOX
Next: step 15

Step 15: State transition
Equation: 3 SMOX + MED → phosphoSMOX/ MED {form 1} + SMOX
Compartment: cytosol
Where:
  MED: family of Drosophila melanogaster Mad, Med
  phosphoSMOX/ MED {form 1} = complex of 2 myoglianin, MED
Next: step 22, step 14, step 16

Step 16: Transport
Equation: phosphoSMOX/ MED {form 1} [cytosol] → phosphoSMOX/ MED {form 2} [nucleus]
Where:
  phosphoSMOX/ MED {form 2} = complex of 2 SMOX, MED
Next: step 17

Step 17: Dissociation
Equation: phosphoSMOX/ MED {form 2} → SMOX + MED
Compartment: nucleus
Catalyst: PPM1A
Where:
  PPM1A: family of Drosophila melanogaster alph
Next: step 18, step 19, step 21

Step 18: Transport
Equation: SMOX [nucleus] → SMOX [cytosol]
Next: step 20

Step 19: Transport
Equation: SMOX [nucleus] → SMOX [cytosol]
Next: step 20

Step 20: Heterodimer association
Equation: SMOX + SARA → SARA/SMOX
Compartment: cytosol
Next: step 10

Step 21: Transport
Equation: MED [nucleus] → MED [cytosol]
Next: step 15

Step 22: Heterodimer association
Equation: LACK + SMOX → phosphoSMOX LACK
Compartment: cytosol
Where:
  LACK: family of Drosophila melanogaster Smurf
  phosphoSMOX LACK = complex of LACK, SMOX
Next: step 23

Step 23: State transition
Equation: phosphoSMOX LACK → phosphoSMOX LACK
Compartment: cytosol
Catalyst: LACK
Next: step 24

Step 24: Dissociation
Equation: phosphoSMOX LACK → LACK + SMOX
Compartment: cytosol
Next: step 25, step 22

Step 25: State transition
Equation: SMOX → (degraded)
Compartment: cytosol

Step 26: Truncation
Equation: 2 myoglianin full length → 2 myoglianin + 2 ?
Compartment: Golgi apparatus
Catalyst: FUR1
Where:
  myoglianin full length (as a complex) = complex of myoglianin full length
  myoglianin full length: family of Drosophila melanogaster myo
  FUR1: family of Drosophila melanogaster Fur1